Reactions recorded in HMDB (Homo sapiens)

11-hydroxy-7-(4-hydroxy-3,5-dimethoxyphenyl)-3-(4-hydroxyphenyl)-6-{[3,4,5-trihydroxy-6-(hydroxymethyl)oxan-2-yl]oxy}-2λ⁴,8-dioxatricyclo[7.3.1.0⁵,¹³]trideca-1(13),2,4,6,9,11-hexaen-2-ylium = 7-{4-[(6-carboxy-3,4,5-trihydroxyoxan-2-yl)oxy]-3,5-dimethoxyphenyl}-11-hydroxy-3-(4-hydroxyphenyl)-6-{[3,4,5-trihydroxy-6-(hydroxymethyl)oxan-2-yl]oxy}-2λ⁴,8-dioxatricyclo[7.3.1.0⁵,¹³]trideca-1(13),2,4,6,9,11-hexaen-2-ylium
11-hydroxy-7-(4-hydroxy-3,5-dimethoxyphenyl)-3-(4-hydroxyphenyl)-6-{[3,4,5-trihydroxy-6-(hydroxymethyl)oxan-2-yl]oxy}-2λ⁴,8-dioxatricyclo[7.3.1.0⁵,¹³]trideca-1(13),2,4,6,9,11-hexaen-2-ylium = 4-[11-hydroxy-7-(4-hydroxy-3,5-dimethoxyphenyl)-6-{[3,4,5-trihydroxy-6-(hydroxymethyl)oxan-2-yl]oxy}-2,8-dioxatricyclo[7.3.1.0⁵,¹³]trideca-1(13),4,6,9,11-pentaen-3-ylidene]cyclohexa-2,5-dien-1-ylidene hydrogen sulfuric acidium
11-hydroxy-7-(4-hydroxy-3,5-dimethoxyphenyl)-3-(4-hydroxyphenyl)-6-{[3,4,5-trihydroxy-6-(hydroxymethyl)oxan-2-yl]oxy}-2λ⁴,8-dioxatricyclo[7.3.1.0⁵,¹³]trideca-1(13),2,4,6,9,11-hexaen-2-ylium = {[6-({3-[3,5-dimethoxy-4-(sulfooxy)phenyl]-11-hydroxy-7-(4-oxocyclohexa-2,5-dien-1-ylidene)-2,8-dioxatricyclo[7.3.1.0⁵,¹³]trideca-1(12),3,5,9(13),10-pentaen-4-yl}oxy)-3,4,5-trihydroxyoxan-2-yl]methyl}oxidanium
7-(3,4-dihydroxy-5-methoxyphenyl)-6,11-dihydroxy-3-(4-hydroxyphenyl)-2λ⁴,8-dioxatricyclo[7.3.1.0⁵,¹³]trideca-1(13),2,4,6,9,11-hexaen-2-ylium = 6-[(6-carboxy-3,4,5-trihydroxyoxan-2-yl)oxy]-7-(3,4-dihydroxy-5-methoxyphenyl)-11-hydroxy-3-(4-hydroxyphenyl)-2λ⁴,8-dioxatricyclo[7.3.1.0⁵,¹³]trideca-1(13),2,4,6,9,11-hexaen-2-ylium
7-(3,4-dihydroxy-5-methoxyphenyl)-6,11-dihydroxy-3-(4-hydroxyphenyl)-2λ⁴,8-dioxatricyclo[7.3.1.0⁵,¹³]trideca-1(13),2,4,6,9,11-hexaen-2-ylium = 11-[(6-carboxy-3,4,5-trihydroxyoxan-2-yl)oxy]-7-(3,4-dihydroxy-5-methoxyphenyl)-6-hydroxy-3-(4-hydroxyphenyl)-2λ⁴,8-dioxatricyclo[7.3.1.0⁵,¹³]trideca-1(13),2,4,6,9,11-hexaen-2-ylium
7-(3,4-dihydroxy-5-methoxyphenyl)-6,11-dihydroxy-3-(4-hydroxyphenyl)-2λ⁴,8-dioxatricyclo[7.3.1.0⁵,¹³]trideca-1(13),2,4,6,9,11-hexaen-2-ylium = (6-carboxy-3,4,5-trihydroxyoxan-2-yl)({4-[7-(3,4-dihydroxy-5-methoxyphenyl)-6,11-dihydroxy-2,8-dioxatricyclo[7.3.1.0⁵,¹³]trideca-1(13),4,6,9,11-pentaen-3-ylidene]cyclohexa-2,5-dien-1-ylidene})oxidanium
7-(3,4-dihydroxy-5-methoxyphenyl)-6,11-dihydroxy-3-(4-hydroxyphenyl)-2λ⁴,8-dioxatricyclo[7.3.1.0⁵,¹³]trideca-1(13),2,4,6,9,11-hexaen-2-ylium = 7-{4-[(6-carboxy-3,4,5-trihydroxyoxan-2-yl)oxy]-3-hydroxy-5-methoxyphenyl}-6,11-dihydroxy-3-(4-hydroxyphenyl)-2λ⁴,8-dioxatricyclo[7.3.1.0⁵,¹³]trideca-1(13),2,4,6,9,11-hexaen-2-ylium
7-(3,4-dihydroxy-5-methoxyphenyl)-6,11-dihydroxy-3-(4-hydroxyphenyl)-2λ⁴,8-dioxatricyclo[7.3.1.0⁵,¹³]trideca-1(13),2,4,6,9,11-hexaen-2-ylium = 7-{3-[(6-carboxy-3,4,5-trihydroxyoxan-2-yl)oxy]-4-hydroxy-5-methoxyphenyl}-6,11-dihydroxy-3-(4-hydroxyphenyl)-2λ⁴,8-dioxatricyclo[7.3.1.0⁵,¹³]trideca-1(13),2,4,6,9,11-hexaen-2-ylium
7-(3,4-dihydroxy-5-methoxyphenyl)-6,11-dihydroxy-3-(4-hydroxyphenyl)-2λ⁴,8-dioxatricyclo[7.3.1.0⁵,¹³]trideca-1(13),2,4,6,9,11-hexaen-2-ylium = 4-[7-(3,4-dihydroxy-5-methoxyphenyl)-6,11-dihydroxy-2,8-dioxatricyclo[7.3.1.0⁵,¹³]trideca-1(13),4,6,9,11-pentaen-3-ylidene]cyclohexa-2,5-dien-1-ylidene hydrogen sulfuric acidium
7-(3,4-dihydroxy-5-methoxyphenyl)-6,11-dihydroxy-3-(4-hydroxyphenyl)-2λ⁴,8-dioxatricyclo[7.3.1.0⁵,¹³]trideca-1(13),2,4,6,9,11-hexaen-2-ylium = (4-{6,11-dihydroxy-7-[3-hydroxy-5-methoxy-4-(sulfooxy)phenyl]-2,8-dioxatricyclo[7.3.1.0⁵,¹³]trideca-1(13),4,6,9,11-pentaen-3-ylidene}cyclohexa-2,5-dien-1-ylidene)oxidanium
7-(3,4-dihydroxy-5-methoxyphenyl)-6,11-dihydroxy-3-(4-hydroxyphenyl)-2λ⁴,8-dioxatricyclo[7.3.1.0⁵,¹³]trideca-1(13),2,4,6,9,11-hexaen-2-ylium = 6,11-dihydroxy-7-(3-hydroxy-4,5-dimethoxyphenyl)-3-(4-hydroxyphenyl)-2λ⁴,8-dioxatricyclo[7.3.1.0⁵,¹³]trideca-1(13),2,4,6,9,11-hexaen-2-ylium
3,8-dihydroxy-7-(4-hydroxy-3,5-dimethoxyphenyl)-12-(4-hydroxyphenyl)-6λ⁴,11,13-trioxatetracyclo[7.4.1.0⁵,¹⁴.0¹⁰,¹²]tetradeca-1,3,5(14),6,8-pentaen-6-ylium = 8-[(6-carboxy-3,4,5-trihydroxyoxan-2-yl)oxy]-3-hydroxy-7-(4-hydroxy-3,5-dimethoxyphenyl)-12-(4-hydroxyphenyl)-6λ⁴,11,13-trioxatetracyclo[7.4.1.0⁵,¹⁴.0¹⁰,¹²]tetradeca-1,3,5(14),6,8-pentaen-6-ylium
3,8-dihydroxy-7-(4-hydroxy-3,5-dimethoxyphenyl)-12-(4-hydroxyphenyl)-6λ⁴,11,13-trioxatetracyclo[7.4.1.0⁵,¹⁴.0¹⁰,¹²]tetradeca-1,3,5(14),6,8-pentaen-6-ylium = 3-[(6-carboxy-3,4,5-trihydroxyoxan-2-yl)oxy]-8-hydroxy-7-(4-hydroxy-3,5-dimethoxyphenyl)-12-(4-hydroxyphenyl)-6λ⁴,11,13-trioxatetracyclo[7.4.1.0⁵,¹⁴.0¹⁰,¹²]tetradeca-1,3,5(14),6,8-pentaen-6-ylium
3,8-dihydroxy-7-(4-hydroxy-3,5-dimethoxyphenyl)-12-(4-hydroxyphenyl)-6λ⁴,11,13-trioxatetracyclo[7.4.1.0⁵,¹⁴.0¹⁰,¹²]tetradeca-1,3,5(14),6,8-pentaen-6-ylium = 12-{4-[(6-carboxy-3,4,5-trihydroxyoxan-2-yl)oxy]phenyl}-3,8-dihydroxy-7-(4-hydroxy-3,5-dimethoxyphenyl)-6λ⁴,11,13-trioxatetracyclo[7.4.1.0⁵,¹⁴.0¹⁰,¹²]tetradeca-1,3,5(14),6,8-pentaen-6-ylium
3,8-dihydroxy-7-(4-hydroxy-3,5-dimethoxyphenyl)-12-(4-hydroxyphenyl)-6λ⁴,11,13-trioxatetracyclo[7.4.1.0⁵,¹⁴.0¹⁰,¹²]tetradeca-1,3,5(14),6,8-pentaen-6-ylium = 7-{4-[(6-carboxy-3,4,5-trihydroxyoxan-2-yl)oxy]-3,5-dimethoxyphenyl}-3,8-dihydroxy-12-(4-hydroxyphenyl)-6λ⁴,11,13-trioxatetracyclo[7.4.1.0⁵,¹⁴.0¹⁰,¹²]tetradeca-1,3,5(14),6,8-pentaen-6-ylium
3,8-dihydroxy-7-(4-hydroxy-3,5-dimethoxyphenyl)-12-(4-hydroxyphenyl)-6λ⁴,11,13-trioxatetracyclo[7.4.1.0⁵,¹⁴.0¹⁰,¹²]tetradeca-1,3,5(14),6,8-pentaen-6-ylium = 7-({2-[(4-amino-4-carboxy-1-hydroxybutylidene)amino]-2-[(carboxymethyl)-C-hydroxycarbonimidoyl]ethyl}sulfanyl)-4,6,11-trihydroxy-3-(4-hydroxy-3,5-dimethoxyphenyl)-7-(4-hydroxyphenyl)-2λ⁴,8-dioxatricyclo[7.3.1.0⁵,¹³]trideca-1(13),2,4,9,11-pentaen-2-ylium
3,8-dihydroxy-7-(4-hydroxy-3,5-dimethoxyphenyl)-12-(4-hydroxyphenyl)-6λ⁴,11,13-trioxatetracyclo[7.4.1.0⁵,¹⁴.0¹⁰,¹²]tetradeca-1,3,5(14),6,8-pentaen-6-ylium = 6-({2-[(4-amino-4-carboxy-1-hydroxybutylidene)amino]-2-[(carboxymethyl)-C-hydroxycarbonimidoyl]ethyl}sulfanyl)-4,7,11-trihydroxy-3-(4-hydroxy-3,5-dimethoxyphenyl)-7-(4-hydroxyphenyl)-2λ⁴,8-dioxatricyclo[7.3.1.0⁵,¹³]trideca-1(13),2,4,9,11-pentaen-2-ylium
3,8-dihydroxy-7-(4-hydroxy-3,5-dimethoxyphenyl)-12-(4-hydroxyphenyl)-6λ⁴,11,13-trioxatetracyclo[7.4.1.0⁵,¹⁴.0¹⁰,¹²]tetradeca-1,3,5(14),6,8-pentaen-6-ylium = 3,8-dihydroxy-7-(4-hydroxy-3,5-dimethoxyphenyl)-12-[4-(sulfooxy)phenyl]-6λ⁴,11,13-trioxatetracyclo[7.4.1.0⁵,¹⁴.0¹⁰,¹²]tetradeca-1,3,5(14),6,8-pentaen-6-ylium
3,8-dihydroxy-7-(4-hydroxy-3,5-dimethoxyphenyl)-12-(4-hydroxyphenyl)-6λ⁴,11,13-trioxatetracyclo[7.4.1.0⁵,¹⁴.0¹⁰,¹²]tetradeca-1,3,5(14),6,8-pentaen-6-ylium = 7-[3,5-dimethoxy-4-(sulfooxy)phenyl]-3,8-dihydroxy-12-(4-hydroxyphenyl)-6λ⁴,11,13-trioxatetracyclo[7.4.1.0⁵,¹⁴.0¹⁰,¹²]tetradeca-1,3,5(14),6,8-pentaen-6-ylium
Malvidin 6-(6-p-coumaroylglucoside)-4-vinylphenol = 11-hydroxy-7-(4-hydroxy-3,5-dimethoxyphenyl)-3-(4-hydroxyphenyl)-6-{[3,4,5-trihydroxy-6-(hydroxymethyl)oxan-2-yl]oxy}-2λ⁴,8-dioxatricyclo[7.3.1.0⁵,¹³]trideca-1(13),2,4,6,9,11-hexaen-2-ylium
Malvidin 6-(6-p-coumaroylglucoside)-4-vinylphenol = {4-[11-hydroxy-7-(4-hydroxy-3,5-dimethoxyphenyl)-6-{[3,4,5-trihydroxy-6-({[(2E)-3-[4-(sulfooxy)phenyl]prop-2-enoyl]oxy}methyl)oxan-2-yl]oxy}-2,8-dioxatricyclo[7.3.1.0⁵,¹³]trideca-1(13),4,6,9,11-pentaen-3-ylidene]cyclohexa-2,5-dien-1-ylidene}oxidanium
Malvidin 6-(6-p-coumaroylglucoside)-4-vinylphenol = [4-(3-{[6-({3-[3,5-dimethoxy-4-(sulfooxy)phenyl]-11-hydroxy-7-(4-oxocyclohexa-2,5-dien-1-ylidene)-2,8-dioxatricyclo[7.3.1.0⁵,¹³]trideca-1(12),3,5,9(13),10-pentaen-4-yl}oxy)-3,4,5-trihydroxyoxan-2-yl]methoxy}-3-oxoprop-1-en-1-yl)phenyl]oxidanium
3-{4-[(3-{[3,4-dihydroxy-4-(hydroxymethyl)oxolan-2-yl]oxy}-4,5-dihydroxy-6-(hydroxymethyl)oxan-2-yl)oxy]phenyl}-1-(2,4-dihydroxyphenyl)prop-2-en-1-one = 6-[4-(3-{4-[(3-{[3,4-dihydroxy-4-(hydroxymethyl)oxolan-2-yl]oxy}-4,5-dihydroxy-6-(hydroxymethyl)oxan-2-yl)oxy]phenyl}prop-2-enoyl)-3-hydroxyphenoxy]-3,4,5-trihydroxyoxane-2-carboxylic acid
3-{4-[(3-{[3,4-dihydroxy-4-(hydroxymethyl)oxolan-2-yl]oxy}-4,5-dihydroxy-6-(hydroxymethyl)oxan-2-yl)oxy]phenyl}-1-(2,4-dihydroxyphenyl)prop-2-en-1-one = 6-[2-(3-{4-[(3-{[3,4-dihydroxy-4-(hydroxymethyl)oxolan-2-yl]oxy}-4,5-dihydroxy-6-(hydroxymethyl)oxan-2-yl)oxy]phenyl}prop-2-enoyl)-5-hydroxyphenoxy]-3,4,5-trihydroxyoxane-2-carboxylic acid
3-{4-[(3-{[3,4-dihydroxy-4-(hydroxymethyl)oxolan-2-yl]oxy}-4,5-dihydroxy-6-(hydroxymethyl)oxan-2-yl)oxy]phenyl}-1-(2,4-dihydroxyphenyl)prop-2-en-1-one = ({5-[(2-{4-[3-(2,4-dihydroxyphenyl)-3-oxoprop-1-en-1-yl]phenoxy}-4,5-dihydroxy-6-(hydroxymethyl)oxan-3-yl)oxy]-3,4-dihydroxyoxolan-3-yl}methoxy)sulfonic acid
3-{4-[(3-{[3,4-dihydroxy-4-(hydroxymethyl)oxolan-2-yl]oxy}-4,5-dihydroxy-6-(hydroxymethyl)oxan-2-yl)oxy]phenyl}-1-(2,4-dihydroxyphenyl)prop-2-en-1-one = {2-[(2-{4-[3-(2,4-dihydroxyphenyl)-3-oxoprop-1-en-1-yl]phenoxy}-4,5-dihydroxy-6-(hydroxymethyl)oxan-3-yl)oxy]-4-hydroxy-4-(hydroxymethyl)oxolan-3-yl}oxidanesulfonic acid
3-methoxy-4-(3-methylbut-2-en-1-yl)-8,17-dioxatetracyclo[8.7.0.0²,⁷.0¹¹,¹⁶]heptadeca-1(10),2(7),3,5,11(16),12,14-heptaene-5,13,14-triol = 6-{[5,14-dihydroxy-3-methoxy-4-(3-methylbut-2-en-1-yl)-8,17-dioxatetracyclo[8.7.0.0²,⁷.0¹¹,¹⁶]heptadeca-1(10),2(7),3,5,11,13,15-heptaen-13-yl]oxy}-3,4,5-trihydroxyoxane-2-carboxylic acid
3-methoxy-4-(3-methylbut-2-en-1-yl)-8,17-dioxatetracyclo[8.7.0.0²,⁷.0¹¹,¹⁶]heptadeca-1(10),2(7),3,5,11(16),12,14-heptaene-5,13,14-triol = 6-{[5,13-dihydroxy-3-methoxy-4-(3-methylbut-2-en-1-yl)-8,17-dioxatetracyclo[8.7.0.0²,⁷.0¹¹,¹⁶]heptadeca-1(10),2(7),3,5,11,13,15-heptaen-14-yl]oxy}-3,4,5-trihydroxyoxane-2-carboxylic acid
3-methoxy-4-(3-methylbut-2-en-1-yl)-8,17-dioxatetracyclo[8.7.0.0²,⁷.0¹¹,¹⁶]heptadeca-1(10),2(7),3,5,11(16),12,14-heptaene-5,13,14-triol = 6-{[13,14-dihydroxy-3-methoxy-4-(3-methylbut-2-en-1-yl)-8,17-dioxatetracyclo[8.7.0.0²,⁷.0¹¹,¹⁶]heptadeca-1(10),2(7),3,5,11(16),12,14-heptaen-5-yl]oxy}-3,4,5-trihydroxyoxane-2-carboxylic acid
4-(3-methylbut-2-en-1-yl)-8,17-dioxatetracyclo[8.7.0.0²,⁷.0¹¹,¹⁶]heptadeca-1(10),2(7),3,5,11(16),12,14-heptaene-3,5,14-triol = 6-{[3,5-dihydroxy-4-(3-methylbut-2-en-1-yl)-8,17-dioxatetracyclo[8.7.0.0²,⁷.0¹¹,¹⁶]heptadeca-1(10),2(7),3,5,11(16),12,14-heptaen-14-yl]oxy}-3,4,5-trihydroxyoxane-2-carboxylic acid
4-(3-methylbut-2-en-1-yl)-8,17-dioxatetracyclo[8.7.0.0²,⁷.0¹¹,¹⁶]heptadeca-1(10),2(7),3,5,11(16),12,14-heptaene-3,5,14-triol = 6-{[3,14-dihydroxy-4-(3-methylbut-2-en-1-yl)-8,17-dioxatetracyclo[8.7.0.0²,⁷.0¹¹,¹⁶]heptadeca-1(10),2(7),3,5,11(16),12,14-heptaen-5-yl]oxy}-3,4,5-trihydroxyoxane-2-carboxylic acid
4-(3-methylbut-2-en-1-yl)-8,17-dioxatetracyclo[8.7.0.0²,⁷.0¹¹,¹⁶]heptadeca-1(10),2(7),3,5,11(16),12,14-heptaene-3,5,14-triol = 6-{[5,14-dihydroxy-4-(3-methylbut-2-en-1-yl)-8,17-dioxatetracyclo[8.7.0.0²,⁷.0¹¹,¹⁶]heptadeca-1(10),2(7),3,5,11(16),12,14-heptaen-3-yl]oxy}-3,4,5-trihydroxyoxane-2-carboxylic acid
4-(4-hydroxy-3-methylbut-2-en-1-yl)-3-methoxy-8,17-dioxatetracyclo[8.7.0.0²,⁷.0¹¹,¹⁶]heptadeca-1(10),2(7),3,5,11(16),12,14-heptaene-5,14-diol = 3,4,5-trihydroxy-6-{[5-hydroxy-4-(4-hydroxy-3-methylbut-2-en-1-yl)-3-methoxy-8,17-dioxatetracyclo[8.7.0.0²,⁷.0¹¹,¹⁶]heptadeca-1(10),2(7),3,5,11(16),12,14-heptaen-14-yl]oxy}oxane-2-carboxylic acid
4-(4-hydroxy-3-methylbut-2-en-1-yl)-3-methoxy-8,17-dioxatetracyclo[8.7.0.0²,⁷.0¹¹,¹⁶]heptadeca-1(10),2(7),3,5,11(16),12,14-heptaene-5,14-diol = 3,4,5-trihydroxy-6-{[14-hydroxy-4-(4-hydroxy-3-methylbut-2-en-1-yl)-3-methoxy-8,17-dioxatetracyclo[8.7.0.0²,⁷.0¹¹,¹⁶]heptadeca-1(10),2(7),3,5,11(16),12,14-heptaen-5-yl]oxy}oxane-2-carboxylic acid
4-(4-hydroxy-3-methylbut-2-en-1-yl)-3-methoxy-8,17-dioxatetracyclo[8.7.0.0²,⁷.0¹¹,¹⁶]heptadeca-1(10),2(7),3,5,11(16),12,14-heptaene-5,14-diol = [(4-{5,14-dihydroxy-3-methoxy-8,17-dioxatetracyclo[8.7.0.0²,⁷.0¹¹,¹⁶]heptadeca-1(10),2(7),3,5,11(16),12,14-heptaen-4-yl}-2-methylbut-2-en-1-yl)oxy]sulfonic acid
4-[(3,3-dimethyloxiran-2-yl)methyl]-3-methoxy-8,17-dioxatetracyclo[8.7.0.0²,⁷.0¹¹,¹⁶]heptadeca-1(10),2(7),3,5,11(16),12,14-heptaene-5,14-diol = 6-({4-[(3,3-dimethyloxiran-2-yl)methyl]-5-hydroxy-3-methoxy-8,17-dioxatetracyclo[8.7.0.0²,⁷.0¹¹,¹⁶]heptadeca-1(10),2(7),3,5,11(16),12,14-heptaen-14-yl}oxy)-3,4,5-trihydroxyoxane-2-carboxylic acid
4-[(3,3-dimethyloxiran-2-yl)methyl]-3-methoxy-8,17-dioxatetracyclo[8.7.0.0²,⁷.0¹¹,¹⁶]heptadeca-1(10),2(7),3,5,11(16),12,14-heptaene-5,14-diol = 6-({4-[(3,3-dimethyloxiran-2-yl)methyl]-14-hydroxy-3-methoxy-8,17-dioxatetracyclo[8.7.0.0²,⁷.0¹¹,¹⁶]heptadeca-1(10),2(7),3,5,11(16),12,14-heptaen-5-yl}oxy)-3,4,5-trihydroxyoxane-2-carboxylic acid
3-methoxy-4-(3-methylbut-2-en-1-yl)-8,17-dioxatetracyclo[8.7.0.0²,⁷.0¹¹,¹⁶]heptadeca-1(10),2(7),3,5,11(16),12,14-heptaene-5,14,15-triol = 6-{[5,14-dihydroxy-3-methoxy-4-(3-methylbut-2-en-1-yl)-8,17-dioxatetracyclo[8.7.0.0²,⁷.0¹¹,¹⁶]heptadeca-1(10),2(7),3,5,11(16),12,14-heptaen-15-yl]oxy}-3,4,5-trihydroxyoxane-2-carboxylic acid
3-methoxy-4-(3-methylbut-2-en-1-yl)-8,17-dioxatetracyclo[8.7.0.0²,⁷.0¹¹,¹⁶]heptadeca-1(10),2(7),3,5,11(16),12,14-heptaene-5,14,15-triol = 6-{[5,15-dihydroxy-3-methoxy-4-(3-methylbut-2-en-1-yl)-8,17-dioxatetracyclo[8.7.0.0²,⁷.0¹¹,¹⁶]heptadeca-1(10),2(7),3,5,11(16),12,14-heptaen-14-yl]oxy}-3,4,5-trihydroxyoxane-2-carboxylic acid
3-methoxy-4-(3-methylbut-2-en-1-yl)-8,17-dioxatetracyclo[8.7.0.0²,⁷.0¹¹,¹⁶]heptadeca-1(10),2(7),3,5,11(16),12,14-heptaene-5,14,15-triol = 6-{[14,15-dihydroxy-3-methoxy-4-(3-methylbut-2-en-1-yl)-8,17-dioxatetracyclo[8.7.0.0²,⁷.0¹¹,¹⁶]heptadeca-1(10),2(7),3,5,11(16),12,14-heptaen-5-yl]oxy}-3,4,5-trihydroxyoxane-2-carboxylic acid
3-methoxy-4-(3-methylbut-2-en-1-yl)-8,17-dioxatetracyclo[8.7.0.0²,⁷.0¹¹,¹⁶]heptadeca-1(10),2(7),3,5,11,13,15-heptaene-5,12,14-triol = 6-{[5,14-dihydroxy-3-methoxy-4-(3-methylbut-2-en-1-yl)-8,17-dioxatetracyclo[8.7.0.0²,⁷.0¹¹,¹⁶]heptadeca-1(10),2(7),3,5,11(16),12,14-heptaen-12-yl]oxy}-3,4,5-trihydroxyoxane-2-carboxylic acid
3-methoxy-4-(3-methylbut-2-en-1-yl)-8,17-dioxatetracyclo[8.7.0.0²,⁷.0¹¹,¹⁶]heptadeca-1(10),2(7),3,5,11,13,15-heptaene-5,12,14-triol = 6-{[5,12-dihydroxy-3-methoxy-4-(3-methylbut-2-en-1-yl)-8,17-dioxatetracyclo[8.7.0.0²,⁷.0¹¹,¹⁶]heptadeca-1(10),2(7),3,5,11,13,15-heptaen-14-yl]oxy}-3,4,5-trihydroxyoxane-2-carboxylic acid
3-methoxy-4-(3-methylbut-2-en-1-yl)-8,17-dioxatetracyclo[8.7.0.0²,⁷.0¹¹,¹⁶]heptadeca-1(10),2(7),3,5,11,13,15-heptaene-5,12,14-triol = 6-{[12,14-dihydroxy-3-methoxy-4-(3-methylbut-2-en-1-yl)-8,17-dioxatetracyclo[8.7.0.0²,⁷.0¹¹,¹⁶]heptadeca-1(10),2(7),3,5,11,13,15-heptaen-5-yl]oxy}-3,4,5-trihydroxyoxane-2-carboxylic acid
Licorice glycoside E = 6-{[2-(4-{[3-({3,4-dihydroxy-4-[(1H-indole-3-carbonyloxy)methyl]oxolan-2-yl}oxy)-4,5-dihydroxy-6-(hydroxymethyl)oxan-2-yl]oxy}phenyl)-4-oxo-3,4-dihydro-2H-1-benzopyran-7-yl]oxy}-3,4,5-trihydroxyoxane-2-carboxylic acid
Epifisetinidol-(4beta->8)-epicatechin-(6->4beta)-epifisetinidol = 6-(5-{6,8-bis[2-(3,4-dihydroxyphenyl)-3,7-dihydroxy-3,4-dihydro-2H-1-benzopyran-4-yl]-3,5,7-trihydroxy-3,4-dihydro-2H-1-benzopyran-2-yl}-2-hydroxyphenoxy)-3,4,5-trihydroxyoxane-2-carboxylic acid
Epifisetinidol-(4beta->8)-epicatechin-(6->4beta)-epifisetinidol = 6-{[2-(3,4-dihydroxyphenyl)-6,8-bis[2-(3,4-dihydroxyphenyl)-3,7-dihydroxy-3,4-dihydro-2H-1-benzopyran-4-yl]-3,5-dihydroxy-3,4-dihydro-2H-1-benzopyran-7-yl]oxy}-3,4,5-trihydroxyoxane-2-carboxylic acid
Epifisetinidol-(4beta->8)-epicatechin-(6->4beta)-epifisetinidol = (5-{6,8-bis[2-(3,4-dihydroxyphenyl)-3,7-dihydroxy-3,4-dihydro-2H-1-benzopyran-4-yl]-3,5,7-trihydroxy-3,4-dihydro-2H-1-benzopyran-2-yl}-2-hydroxyphenyl)oxidanesulfonic acid
Epifisetinidol-(4beta->8)-epicatechin-(6->4beta)-epifisetinidol = (5-{4-[2-(3,4-dihydroxyphenyl)-6-[2-(3,4-dihydroxyphenyl)-3,7-dihydroxy-3,4-dihydro-2H-1-benzopyran-4-yl]-3,5,7-trihydroxy-3,4-dihydro-2H-1-benzopyran-8-yl]-3,7-dihydroxy-3,4-dihydro-2H-1-benzopyran-2-yl}-2-hydroxyphenyl)oxidanesulfonic acid
Epifisetinidol-(4beta->8)-epicatechin-(6->4beta)-epifisetinidol = (5-{4-[2-(3,4-dihydroxyphenyl)-8-[2-(3,4-dihydroxyphenyl)-3,7-dihydroxy-3,4-dihydro-2H-1-benzopyran-4-yl]-3,5,7-trihydroxy-3,4-dihydro-2H-1-benzopyran-6-yl]-3,7-dihydroxy-3,4-dihydro-2H-1-benzopyran-2-yl}-2-hydroxyphenyl)oxidanesulfonic acid
Epifisetinidol-(4beta->8)-epicatechin-(6->4beta)-epifisetinidol = [2-(3,4-dihydroxyphenyl)-4-[2-(3,4-dihydroxyphenyl)-6-[2-(3,4-dihydroxyphenyl)-3,7-dihydroxy-3,4-dihydro-2H-1-benzopyran-4-yl]-3,5,7-trihydroxy-3,4-dihydro-2H-1-benzopyran-8-yl]-7-hydroxy-3,4-dihydro-2H-1-benzopyran-3-yl]oxidanesulfonic acid
Epifisetinidol-(4beta->8)-epicatechin-(6->4beta)-epifisetinidol = [2-(3,4-dihydroxyphenyl)-4-[2-(3,4-dihydroxyphenyl)-8-[2-(3,4-dihydroxyphenyl)-3,7-dihydroxy-3,4-dihydro-2H-1-benzopyran-4-yl]-3,5,7-trihydroxy-3,4-dihydro-2H-1-benzopyran-6-yl]-7-hydroxy-3,4-dihydro-2H-1-benzopyran-3-yl]oxidanesulfonic acid
Epifisetinidol-(4beta->8)-epicatechin-(6->4beta)-epifisetinidol = 8-[3,7-dihydroxy-2-(4-hydroxy-3-methoxyphenyl)-3,4-dihydro-2H-1-benzopyran-4-yl]-2-(3,4-dihydroxyphenyl)-6-[2-(3,4-dihydroxyphenyl)-3,7-dihydroxy-3,4-dihydro-2H-1-benzopyran-4-yl]-3,4-dihydro-2H-1-benzopyran-3,5,7-triol
Epifisetinidol-(4beta->8)-epicatechin-(6->4beta)-epifisetinidol = 6-[3,7-dihydroxy-2-(4-hydroxy-3-methoxyphenyl)-3,4-dihydro-2H-1-benzopyran-4-yl]-2-(3,4-dihydroxyphenyl)-8-[2-(3,4-dihydroxyphenyl)-3,7-dihydroxy-3,4-dihydro-2H-1-benzopyran-4-yl]-3,4-dihydro-2H-1-benzopyran-3,5,7-triol
6,8-bis[2-(3,4-dihydroxyphenyl)-3,7-dihydroxy-3,4-dihydro-2H-1-benzopyran-4-yl]-2-(3-hydroxyphenyl)-3,4-dihydro-2H-1-benzopyran-3,5,7-triol = 6-(3-{6,8-bis[2-(3,4-dihydroxyphenyl)-3,7-dihydroxy-3,4-dihydro-2H-1-benzopyran-4-yl]-3,5,7-trihydroxy-3,4-dihydro-2H-1-benzopyran-2-yl}phenoxy)-3,4,5-trihydroxyoxane-2-carboxylic acid
6,8-bis[2-(3,4-dihydroxyphenyl)-3,7-dihydroxy-3,4-dihydro-2H-1-benzopyran-4-yl]-2-(3-hydroxyphenyl)-3,4-dihydro-2H-1-benzopyran-3,5,7-triol = 6-({6,8-bis[2-(3,4-dihydroxyphenyl)-3,7-dihydroxy-3,4-dihydro-2H-1-benzopyran-4-yl]-3,5-dihydroxy-2-(3-hydroxyphenyl)-3,4-dihydro-2H-1-benzopyran-7-yl}oxy)-3,4,5-trihydroxyoxane-2-carboxylic acid
6,8-bis[2-(3,4-dihydroxyphenyl)-3,7-dihydroxy-3,4-dihydro-2H-1-benzopyran-4-yl]-2-(3-hydroxyphenyl)-3,4-dihydro-2H-1-benzopyran-3,5,7-triol = (3-{6,8-bis[2-(3,4-dihydroxyphenyl)-3,7-dihydroxy-3,4-dihydro-2H-1-benzopyran-4-yl]-3,5,7-trihydroxy-3,4-dihydro-2H-1-benzopyran-2-yl}phenyl)oxidanesulfonic acid
6,8-bis[2-(3,4-dihydroxyphenyl)-3,7-dihydroxy-3,4-dihydro-2H-1-benzopyran-4-yl]-2-(3-hydroxyphenyl)-3,4-dihydro-2H-1-benzopyran-3,5,7-triol = [5-(4-{6-[2-(3,4-dihydroxyphenyl)-3,7-dihydroxy-3,4-dihydro-2H-1-benzopyran-4-yl]-3,5,7-trihydroxy-2-(3-hydroxyphenyl)-3,4-dihydro-2H-1-benzopyran-8-yl}-3,7-dihydroxy-3,4-dihydro-2H-1-benzopyran-2-yl)-2-hydroxyphenyl]oxidanesulfonic acid
6,8-bis[2-(3,4-dihydroxyphenyl)-3,7-dihydroxy-3,4-dihydro-2H-1-benzopyran-4-yl]-2-(3-hydroxyphenyl)-3,4-dihydro-2H-1-benzopyran-3,5,7-triol = [5-(4-{8-[2-(3,4-dihydroxyphenyl)-3,7-dihydroxy-3,4-dihydro-2H-1-benzopyran-4-yl]-3,5,7-trihydroxy-2-(3-hydroxyphenyl)-3,4-dihydro-2H-1-benzopyran-6-yl}-3,7-dihydroxy-3,4-dihydro-2H-1-benzopyran-2-yl)-2-hydroxyphenyl]oxidanesulfonic acid
6,8-bis[2-(3,4-dihydroxyphenyl)-3,7-dihydroxy-3,4-dihydro-2H-1-benzopyran-4-yl]-2-(3-hydroxyphenyl)-3,4-dihydro-2H-1-benzopyran-3,5,7-triol = [2-(3,4-dihydroxyphenyl)-4-{6-[2-(3,4-dihydroxyphenyl)-3,7-dihydroxy-3,4-dihydro-2H-1-benzopyran-4-yl]-3,5,7-trihydroxy-2-(3-hydroxyphenyl)-3,4-dihydro-2H-1-benzopyran-8-yl}-7-hydroxy-3,4-dihydro-2H-1-benzopyran-3-yl]oxidanesulfonic acid
6,8-bis[2-(3,4-dihydroxyphenyl)-3,7-dihydroxy-3,4-dihydro-2H-1-benzopyran-4-yl]-2-(3-hydroxyphenyl)-3,4-dihydro-2H-1-benzopyran-3,5,7-triol = [2-(3,4-dihydroxyphenyl)-4-{8-[2-(3,4-dihydroxyphenyl)-3,7-dihydroxy-3,4-dihydro-2H-1-benzopyran-4-yl]-3,5,7-trihydroxy-2-(3-hydroxyphenyl)-3,4-dihydro-2H-1-benzopyran-6-yl}-7-hydroxy-3,4-dihydro-2H-1-benzopyran-3-yl]oxidanesulfonic acid